A KEGG ortholog group

## Functional classification
* KEGG Orthology (KO) > Not Included in Pathway or Brite > Unclassified: signaling and cellular processes > Signaling proteins

Name of this ortholog: CLOCK-interacting pacemaker
KEGG ortholog K27240
Symbol: CIPC

## Genes in model organisms
* Homo sapiens (human): CIPC
* Mus musculus (house mouse): Cipc
* Rattus norvegicus (rat): Cipc
* Danio rerio (zebrafish): cipca, cipcb, si:ch211-132b12.7

## References
* Zhao WN et al. CIPC is a mammalian circadian clock protein without invertebrate homologues. Nat Cell Biol 9:268-75 (2007) PMID:17310242
